Text mining of the figure suggests these Homo sapiens genes: NEDD9, DOCK3, RHO, RAC1, ARHGAP22

Caption: Signaling control of mesenchymal and amoeboid cell phenotypes. The reciprocal inhibitory relationship between Rac and Rho signaling cascades establishes a bistable switch that controls the mesenchymal and amoeboid phenotypes. Mesenchymal morphology is controlled by a pathway that activates Rac1 via the adaptor protein NEDD9 and the Rac-specific GEF DOCK3. Rac1 activation results in actin polymerization mediated by the actin-nucleation protein WAVE2, which promotes cell elongation. WAVE2 somehow also suppresses actomyosin contractility and, consequently, amoeboid behavior. On the other hand, Rho/ROCK activation stimulates actomysoin contractility, thereby promoting the amoeboid phenotype, and inhibits Rac by activating the Rac-specific GAP, ARHGAP22. Presumably both Rac1 and Rho activation are ultimately controlled by integrin activity, but precisely how the extracellular environment favors either Rac or Rho signaling remains to be resolved. Solid arrows, direct connections; dashed arrows, indirect connections.
Paper: Rac and Rho driving tumor invasion: who's at the wheel?. Marc Symons, et al. Genome Biol. 2009;10(3):213-213. PMC2690992, Figure 2
Pathway figure: Signaling control of mesenchymal and amoeboid cell phenotypes
